Organism: Homo sapiens
Type: enzyme
Location: Mitochondrion inner membrane; Multi-pass membrane protein
General function: Involved in binding
Specific function: Mitochondrial solute carriers shuttle metabolites, nucleotides, and cofactors through the mitochondrial inner membrane. Specifically mediates the transport of S-adenosylmethionine (SAM) into the mitochondria.
Domains: Mito_carr (PF00153)

## Associated metabolites
S-Adenosylmethionine

## Gene Ontology
Biological process: S-adenosylmethionine transport
Cellular component: integral to membrane; mitochondrial inner membrane; nucleus
Component: cell part; membrane
Function: binding
Molecular function: S-adenosylmethionine transmembrane transporter activity
Process: establishment of localization; transport; transmembrane transport

## References
PMID 14702039, PMID 15489334, PMID 14674884

Protein: S-adenosylmethionine mitochondrial carrier protein (gene SLC25A26, UniProt Q70HW3, HMDBP05729, locus 3p14.1); also called Mitochondrial S-adenosylmethionine transporter, Solute carrier family 25 member 26